# Donnai-Barrow syndrome
KEGG disease H00886
Also called: Faciooculoacousticorenal syndrome
Category: Congenital malformation

Donnai-Barrow syndrome (DBS) is a rare autosomal recessive disorder of multiple anomalies resulting from mutations in the LRP2 gene. It is characterized by agenesis of the corpus callosum, typical craniofacial features (ocular hypertelorism, enlarged fontanelle), ophthalmological abnormalities (high myopia, iris stromal hypoplasia), severe sensorineural deafness, congenital diaphragmatic hernia, and proteinuria. The diagnosis is confirmed by detection of mutations in LRP2.

[Genes]
* LRP2 (LDL receptor related protein 2)

[Pathways]
* Hedgehog signaling pathway (hsa04340)

[Networks]
* HH signaling (nt06501)

[Classification]
* Human diseases in ICD-11 classification > 20 Developmental anomalies > Multiple developmental anomalies or syndromes > LD2F  Syndromes with multiple structural anomalies, without predominant body system involvement
* Pathway-based classification of diseases > Signal transduction > nt06501  HH signaling

[Cross-references]
* ICD-11: LD2F.1Y
* MeSH: C536390
* OMIM: 222448

[References]
* Kantarci S et al. Donnai-Barrow Syndrome GeneReviews (1993)
* Pober BR et al. A review of Donnai-Barrow and facio-oculo-acoustico-renal (DB/FOAR) syndrome: clinical features and differential diagnosis. Birth Defects Res A Clin Mol Teratol 85:76-81 (2009) doi:10.1002/bdra.20534
* Kantarci S et al. Donnai-Barrow syndrome (DBS/FOAR) in a child with a homozygous LRP2 mutation due to complete chromosome 2 paternal isodisomy. Am J Med Genet A 146A:1842-7 (2008) doi:10.1002/ajmg.a.32381
